A KEGG ortholog group

[Functional classification]
- KEGG Orthology (KO) > Brite Hierarchies > Protein families: genetic information processing > Ubiquitin system
- Ubiquitin system > Ubiquitin ligases (E3) > Multi subunit Ring-finger type E3 > Cul3 complex > Adoptor and target recognizing subunit (BTB)

This ortholog is Rho-related BTB domain-containing protein 3.
KEGG ortholog K07869
Symbol: RHOBTB3

[Genes in model organisms]
- Homo sapiens (human): RHOBTB3
- Mus musculus (house mouse): Rhobtb3
- Rattus norvegicus (rat): Rhobtb3
- Danio rerio (zebrafish): rhobtb3

[References]
- Berthold J et al. Characterization of RhoBTB-dependent Cul3 ubiquitin ligase complexes--evidence for an autoregulatory mechanism. Exp Cell Res 314:3453-65 (2008) PMID:18835386
